N-terminal L-prolyl-L-prolyl-L-lysyl-[protein] (cpd42537) in ModelSEED biochemistry

Consumed in:
- S-Adenosyl-L-methionine + N-terminal L-prolyl-L-prolyl-L-lysyl-[protein] <=> S-Adenosyl-homocysteine + H+ + N-terminal N-methyl-L-prolyl-L-prolyl-L-lysyl-[protein] (rxn53633)
- 2 S-Adenosyl-L-methionine + N-terminal L-prolyl-L-prolyl-L-lysyl-[protein] <=> 2 S-Adenosyl-homocysteine + 2 H+ + N-terminal N,N-dimethyl-L-prolyl-L-prolyl-L-lysyl-[protein] (rxn53756)